Reactions and enzymes of one metabolic pathway (part 1 of 2)
1. CDP-alpha-D-paratose = CDP-alpha-D-tyvelose
   enzyme: CDP-paratose 2-epimerase (EC 5.1.3.10)
   note: natural substrates
   ids: KEGG R04266; MetaCyc RXN-9160; BRENDA BR185
2. CDP-alpha-D-paratose + NADP+ = CDP-4-dehydro-3,6-dideoxy-alpha-D-glucose + NADPH + H+
   enzyme: CDP-paratose synthase (EC 1.1.1.342)
   note: natural substrates
   ids: KEGG R04265; MetaCyc RXN-9159; BRENDA BR50235
3. GDP-alpha-D-mannose = GDP-beta-L-galactose
   enzyme: GDP-mannose 3,5-epimerase (EC 5.1.3.18) [Arabidopsis thaliana At5g28840]
   note: natural substrates
   ids: KEGG R00889; MetaCyc RXN-7772; SABIO-RK 9255; BRENDA BR193,BS934
4. GDP-alpha-D-mannose = GDP-4-dehydro-alpha-D-rhamnose + H2O
   enzyme: GDP-mannose 4,6-dehydratase (EC 4.2.1.47) [Homo sapiens GMDS; Mus musculus Gmds; Escherichia coli K-12 gmd; Arabidopsis thaliana GMD1, MUR1]
   note: natural substrates
   ids: KEGG R00888; MetaCyc GDPMANDEHYDRA-RXN; SABIO-RK 588; BRENDA BR426
5. GDP-alpha-D-mannose = GDP-beta-L-gulose
   enzyme: GDP-mannose 3,5-epimerase (EC 5.1.3.18) [Arabidopsis thaliana At5g28840]
   note: natural substrates
   ids: KEGG R07672; MetaCyc RXN-7771; BRENDA BR53090
6. UDP-glucuronate = UDP-D-galacturonate
   enzyme: UDP-glucuronate 4-epimerase (EC 5.1.3.6) [Arabidopsis thaliana GAE1, GAE2, GAE3, GAE4, GAE5, GAE6]
   note: natural substrates
   ids: KEGG R01385; MetaCyc UDP-GLUCURONATE-4-EPIMERASE-RXN; SABIO-RK 1585; BRENDA BR200
7. UDP-glucuronate <=> UDP-apiose + CO2
   enzyme: no enzyme assigned;  (EC 4.1.1)
   note: UDP-D-apiose/UDP-D-xylose synthase   also forming UDP-D-xylose (see R01384); natural substrates
   ids: KEGG R01386; MetaCyc RXN-7770; SABIO-RK 1586
8. alpha-D-glucosamine 1-phosphate = D-glucosamine 6-phosphate
   enzyme: phosphoglucosamine mutase (EC 5.4.2.10) [Escherichia coli K-12 glmM; Bacillus subtilis subsp. subtilis str. 168 glmM]; phosphogalactosamine mutase (EC 5.4.2.13); phosphoglucomutase (alpha-D-glucose-1,6-bisphosphate-dependent) (EC 5.4.2.2) [Homo sapiens PGM1, PGM2; Mus musculus Pgm1, Pgm2; Saccharomyces cerevisiae S288C PGM1, PGM2; Escherichia coli K-12 pgm; Arabidopsis thaliana At1g23190, At1g70730, PGMP; Bacillus subtilis subsp. subtilis str. 168 pgcA]; phosphoacetylglucosamine mutase (EC 5.4.2.3) [Homo sapiens PGM3; Mus musculus Pgm3; Saccharomyces cerevisiae S288C PCM1; Arabidopsis thaliana DRT101]; phosphomannomutase (EC 5.4.2.8) [Homo sapiens PMM1, PMM2; Mus musculus Pmm1, Pmm2; Saccharomyces cerevisiae S288C SEC53; Escherichia coli K-12 manB; Arabidopsis thaliana PMM]
   note: intermediate (alpha-D-glucosamine 1,6-bisphosphate); natural substrates
   ids: KEGG R02060; MetaCyc 5.4.2.10-RXN; SABIO-RK 2077; BRENDA BR22836,BS141667
9. acetyl-CoA + alpha-D-glucosamine 1-phosphate = CoA + N-acetyl-alpha-D-glucosamine 1-phosphate
   enzyme: glucosamine-1-phosphate N-acetyltransferase (EC 2.3.1.157) [Escherichia coli K-12 glmU; Bacillus subtilis subsp. subtilis str. 168 glmU]
   note: natural substrates
   ids: KEGG R05332; MetaCyc 2.3.1.157-RXN; SABIO-RK 4940; BRENDA BR29474,BS189550
10. alpha-D-mannose 1-phosphate = D-mannose 6-phosphate
   enzyme: phosphoglucosamine mutase (EC 5.4.2.10) [Escherichia coli K-12 glmM; Bacillus subtilis subsp. subtilis str. 168 glmM]; phosphoglucomutase (alpha-D-glucose-1,6-bisphosphate-dependent) (EC 5.4.2.2) [Homo sapiens PGM1, PGM2; Mus musculus Pgm1, Pgm2; Saccharomyces cerevisiae S288C PGM1, PGM2; Escherichia coli K-12 pgm; Arabidopsis thaliana At1g23190, At1g70730, PGMP; Bacillus subtilis subsp. subtilis str. 168 pgcA]; phosphomannomutase (EC 5.4.2.8) [Homo sapiens PMM1, PMM2; Mus musculus Pmm1, Pmm2; Saccharomyces cerevisiae S288C SEC53; Escherichia coli K-12 manB; Arabidopsis thaliana PMM]
   note: intermediate (see [CPD:C03693]); natural substrates
   ids: KEGG R01818; MetaCyc PHOSMANMUT-RXN; SABIO-RK 69; BRENDA BR24,BS1189
11. GTP + alpha-D-mannose 1-phosphate = diphosphate + GDP-mannose
   enzyme: mannose-1-phosphate guanylyltransferase (EC 2.7.7.13) [Homo sapiens GMPPB; Mus musculus Gmppb; Saccharomyces cerevisiae S288C PSA1; Escherichia coli K-12 manC; Arabidopsis thaliana CYT1, At3g55590, At4g30570]; glucose-1-phosphate thymidylyltransferase (EC 2.7.7.24) [Escherichia coli K-12 rfbA, rffH; Bacillus subtilis subsp. subtilis str. 168 rmlA]; nucleoside-triphosphate-aldose-1-phosphate nucleotidyltransferase (EC 2.7.7.28); fucose-1-phosphate guanylyltransferase (EC 2.7.7.30) [Homo sapiens FPGT; Mus musculus Fpgt; Arabidopsis thaliana FKGP]; glucose-1-phosphate guanylyltransferase (EC 2.7.7.34); D-glycero-alpha-D-manno-heptose 1-phosphate guanylyltransferase (EC 2.7.7.71)
   note: natural substrates
   ids: KEGG R00885; MetaCyc 2.7.7.13-RXN; SABIO-RK 15252,587,8539; BRENDA BR47862,BS358533
12. GDP + alpha-D-mannose 1-phosphate = phosphate + GDP-mannose
   enzyme: mannose-1-phosphate guanylyltransferase (GDP) (EC 2.7.7.22); aldose-1-phosphate nucleotidyltransferase (EC 2.7.7.37); GDP-L-galactose/GDP-D-glucose: hexose 1-phosphate guanylyltransferase (EC 2.7.7.69) [Arabidopsis thaliana VTC2, VTC5]
   note: natural substrates
   ids: KEGG R00883; MetaCyc MANNPGUANYLTRANGDP-RXN; SABIO-RK 9123; BRENDA BR47869,BS358463
13. UDP-alpha-D-galactopyranose = UDP-alpha-D-galactofuranose
   enzyme: UDP-galactopyranose mutase (EC 5.4.99.9) [Escherichia coli K-12 glf]
   note: natural substrates
   ids: KEGG R00505; MetaCyc GALPMUT-RXN; BRENDA BR256
14. GDP-D-mannose + 2 NAD+ + H2O = GDP-D-mannuronate + 2 NADH + 2 H+
   enzyme: GDP-mannose 6-dehydrogenase (EC 1.1.1.132)
   note: natural substrates
   ids: KEGG R00880; MetaCyc GDP-MANNOSE-6-DEHYDROGENASE-RXN; BRENDA BR29199
15. GDP-6-deoxy-alpha-D-talose + NADP+ = GDP-4-dehydro-alpha-D-rhamnose + NADPH + H+
   enzyme: GDP-6-deoxy-D-talose 4-dehydrogenase (EC 1.1.1.135); GDP-4-dehydro-D-rhamnose reductase (EC 1.1.1.187)
   note: NAD+ (see R03396); natural substrates
   ids: KEGG R03398; MetaCyc GDP-6-DEOXY-D-TALOSE-4-DEHYDROGENASE-RXN; BRENDA BR29201
16. GDP-6-deoxy-alpha-D-talose + NAD+ = GDP-4-dehydro-alpha-D-rhamnose + NADH + H+
   enzyme: GDP-6-deoxy-D-talose 4-dehydrogenase (EC 1.1.1.135); GDP-4-dehydro-D-rhamnose reductase (EC 1.1.1.187)
   note: NADP+ (see R03398); natural substrates
   ids: KEGG R03396; MetaCyc GDP-6-DEOXY-D-TALOSE-4-DEHYDROGENASE-RXN_WOP; BRENDA BR29201_WOP
17. UDP-N-acetyl-alpha-D-muramate + NADP+ = UDP-N-acetyl-3-O-(1-carboxyvinyl)-alpha-D-glucosamine + NADPH + H+
   enzyme: UDP-N-acetylmuramate dehydrogenase (EC 1.3.1.98) [Escherichia coli K-12 murB; Bacillus subtilis subsp. subtilis str. 168 murB]
   note: NAD+ (see R03191); natural substrates
   ids: KEGG R03192; MetaCyc UDPNACETYLMURAMATEDEHYDROG-RXN; SABIO-RK 3021; BRENDA BR29223
18. UDP-D-glucuronate = UDP-D-xylose + CO2
   enzyme: UDP-glucuronate decarboxylase (EC 4.1.1.35) [Homo sapiens UXS1; Mus musculus Uxs1; Arabidopsis thaliana AXS1, AXS2, UXS1, UXS2, UXS3, UXS4, UXS5, UXS6]
   note: natural substrates
   ids: KEGG R01384; MetaCyc UDP-GLUCURONATE-DECARBOXYLASE-RXN; SABIO-RK 9400; BRENDA BR294
19. acetyl-CoA + D-glucosamine = CoA + N-acetyl-D-glucosamine
   enzyme: glucosamine-1-phosphate N-acetyltransferase (EC 2.3.1.157) [Escherichia coli K-12 glmU; Bacillus subtilis subsp. subtilis str. 168 glmU]; glucosamine N-acetyltransferase (EC 2.3.1.3)
   note: natural substrates
   ids: KEGG R01204; MetaCyc GLUCOSAMINE-N-ACETYLTRANSFERASE-RXN; SABIO-RK 1438; BRENDA BR44029
20. acetyl-CoA + D-glucosamine 6-phosphate = CoA + N-acetyl-D-glucosamine 6-phosphate
   enzyme: glucosamine-phosphate N-acetyltransferase (EC 2.3.1.4) [Homo sapiens GNPNAT1; Mus musculus Gnpnat1; Saccharomyces cerevisiae S288C GNA1; Arabidopsis thaliana GNA1]
   note: natural substrates
   ids: KEGG R02058; MetaCyc GLUCOSAMINEPNACETYLTRANS-RXN; SABIO-RK 2075; BRENDA BR44040
21. GDP-alpha-D-rhamnose + NADP+ = GDP-4-dehydro-alpha-D-rhamnose + NADPH + H+
   enzyme: GDP-4-dehydro-D-rhamnose reductase (EC 1.1.1.187); GDP-4-dehydro-6-deoxy-D-mannose reductase (EC 1.1.1.281)
   note: NAD+ (see R03397); natural substrates
   ids: KEGG R03399; MetaCyc GDP-4-DEHYDRO-D-RHAMNOSE-REDUCTASE-RXN; BRENDA BR36695,BS363705
22. GDP-alpha-D-rhamnose + NAD+ = GDP-4-dehydro-alpha-D-rhamnose + NADH + H+
   enzyme: GDP-4-dehydro-D-rhamnose reductase (EC 1.1.1.187); GDP-4-dehydro-6-deoxy-D-mannose reductase (EC 1.1.1.281)
   note: NADP+ (see R03399); natural substrates
   ids: KEGG R03397; MetaCyc GDP-4-DEHYDRO-D-RHAMNOSE-REDUCTASE-RXN_WOP; BRENDA BR36695_WOP,BS363706
23. GDP-beta-L-fucose + NADP+ = GDP-4-dehydro-alpha-D-rhamnose + NADPH + H+
   enzyme: GDP-L-fucose synthase (EC 1.1.1.271) [Homo sapiens GFUS; Mus musculus Gfus; Escherichia coli K-12 fcl; Arabidopsis thaliana GER1, GER2]
   note: two-step reaction (see R07059 + R07060), bifunctional enzyme; natural substrates
   ids: KEGG R05692; MetaCyc 1.1.1.271-RXN; SABIO-RK 9227; BRENDA BR36716
24. UDP-alpha-D-sulfoquinovopyranose + H2O = UDP-alpha-D-glucose + sulfite
   enzyme: UDP-sulfoquinovose synthase (EC 3.13.1.1) [Arabidopsis thaliana SQD1]
   note: Requires NAD+, multi-step reaction; natural substrates, multi-step reaction
   ids: KEGG R05775; MetaCyc RXN-1223; BRENDA BR36952
25. CDP-4-dehydro-3,6-dideoxy-D-glucose + NADP+ + H2O <=> CDP-4-dehydro-6-deoxy-D-glucose + NADPH + H+
   enzyme: CDP-4-dehydro-6-deoxyglucose reductase (EC 1.17.1.1)
   note: NAD+ (see R03391)   multi-step reaction; natural substrates, multi-step reaction
   ids: KEGG R03392; MetaCyc 1.17.1.1-RXN; BRENDA BR40372
26. CDP-4-dehydro-3,6-dideoxy-D-glucose + NAD+ + H2O <=> CDP-4-dehydro-6-deoxy-D-glucose + NADH + H+
   enzyme: CDP-4-dehydro-6-deoxyglucose reductase (EC 1.17.1.1)
   note: NADP+ (see R03392)   multi-step reaction; natural substrates, multi-step reaction
   ids: KEGG R03391; MetaCyc 1.17.1.1-RXN_WOP; BRENDA BR40372_WOP
27. CDP-4-dehydro-3,6-dideoxy-D-glucose <=> CDP-4-dehydro-3,6-dideoxy-D-glucose epimer
   enzyme:  (EC 5.1.3);  (EC 5.1.3.M5)
   note: natural substrates
   ids: KEGG R08708; MetaCyc RXN-9188
28. ATP + D-galacturonate = ADP + 1-phospho-alpha-D-galacturonate
   enzyme: galacturonokinase (EC 2.7.1.44) [Arabidopsis thaliana GALAK]; galactokinase (EC 2.7.1.6) [Homo sapiens GALK1; Mus musculus Galk1; Saccharomyces cerevisiae S288C GAL1; Escherichia coli K-12 galK; Arabidopsis thaliana GAL1; Bacillus subtilis subsp. subtilis str. 168 galK]
   note: natural substrates
   ids: KEGG R01980; MetaCyc GALACTURONOKINASE-RXN; BRENDA BR47470
29. phosphoenolpyruvate + UDP-N-acetyl-alpha-D-glucosamine = phosphate + UDP-N-acetyl-3-O-(1-carboxyvinyl)-alpha-D-glucosamine
   enzyme: UDP-N-acetylglucosamine 1-carboxyvinyltransferase (EC 2.5.1.7) [Escherichia coli K-12 murA; Bacillus subtilis subsp. subtilis str. 168 murAA, murAB]
   note: natural substrates
   ids: KEGG R00660; MetaCyc UDPNACETYLGLUCOSAMENOLPYRTRANS-RXN; SABIO-RK 1042; BRENDA BR47474
30. phosphoenolpyruvate + N-acetyl-D-mannosamine + H2O = phosphate + N-acetylneuraminate
   enzyme: N-acetylneuraminate synthase (EC 2.5.1.56)
   note: natural substrates
   ids: KEGG R01804; SABIO-RK 1890; BRENDA BR47462
31. N-acetyl-D-mannosamine 6-phosphate + phosphoenolpyruvate + H2O = N-acetyl-neuraminate 9-phosphate + phosphate
   enzyme: N-acetylneuraminate synthase (EC 2.5.1.56); N-acylneuraminate-9-phosphate synthase (EC 2.5.1.57) [Homo sapiens NANS; Mus musculus Nans]
   note: multi-step reaction; natural substrates, multi-step reaction
   ids: KEGG R04435; SABIO-RK 4121; BRENDA BS354664
32. CMP-N-acetylneuraminate + 2 ferrocytochrome b5 + O2 + 2 H+ = CMP-N-glycoloylneuraminate + 2 ferricytochrome b5 + H2O
   enzyme: CMP-N-acetylneuraminate monooxygenase (EC 1.14.18.2) [Mus musculus Cmah]
   note: natural substrates
   ids: KEGG R01115; MetaCyc 1.14.18.2-RXN; SABIO-RK 8668; BRENDA BR47610
33. L-glutamine + D-fructose 6-phosphate = L-glutamate + D-glucosamine 6-phosphate
   enzyme: glutamine-fructose-6-phosphate transaminase (isomerizing) (EC 2.6.1.16) [Homo sapiens GFPT1, GFPT2; Mus musculus Gfpt1, Gfpt2; Saccharomyces cerevisiae S288C GFA1, YMR084W; Escherichia coli K-12 glmS; Arabidopsis thaliana GFAT1; Bacillus subtilis subsp. subtilis str. 168 glmS]
   note: natural substrates
   ids: KEGG R00768; MetaCyc L-GLN-FRUCT-6-P-AMINOTRANS-RXN; SABIO-RK 33; BRENDA BR47674
34. UDP-N-acetylbacillosamine + 2-oxoglutarate = UDP-2-acetamido-2,6-dideoxy-alpha-D-xylo-hex-4-ulose + L-glutamate
   enzyme: UDP-N-acetylbacillosamine transaminase (EC 2.6.1.34)
   note: natural substrates
   ids: KEGG R04529; MetaCyc RXN-12812; BRENDA BR47686
35. UDP-4-amino-4-deoxy-beta-L-arabinopyranose + 2-oxoglutarate = UDP-beta-L-threo-pentapyranos-4-ulose + L-glutamate
   enzyme: UDP-4-amino-4-deoxy-L-arabinose aminotransferase (EC 2.6.1.87) [Escherichia coli K-12 arnB]; UDP-4-amino-4,6-dideoxy-N-acetyl-beta-L-altrosamine transaminase (EC 2.6.1.92)
   note: natural substrates
   ids: KEGG R07659; MetaCyc RXN0-1863; BRENDA BR49185
36. ATP + D-fructose = ADP + D-fructose 6-phosphate
   enzyme: ribokinase (EC 2.7.1.15) [Homo sapiens RBKS; Mus musculus Rbks; Saccharomyces cerevisiae S288C RBK1; Escherichia coli K-12 rbsK; Arabidopsis thaliana RBSK; Bacillus subtilis subsp. subtilis str. 168 ccrZ, rbsK]; glucokinase (EC 2.7.1.2) [Saccharomyces cerevisiae S288C EMI2, GLK1; Escherichia coli K-12 glk; Bacillus subtilis subsp. subtilis str. 168 glcK]; fructokinase (EC 2.7.1.4) [Escherichia coli K-12 mak; Arabidopsis thaliana At2g31390, At1g06030, At1g06020, At3g59480, At4g10260, At1g66430, At5g51830, At1g50390; Bacillus subtilis subsp. subtilis str. 168 gmuE]; hexokinase (EC 2.7.1.1) [Homo sapiens HKDC1, HK1, HK2, HK3, GCK; Mus musculus Hkdc1, Hk1, Hk2, Hk3, Gck; Saccharomyces cerevisiae S288C HXK1, HXK2; Arabidopsis thaliana HXK1, HXK2, HXK3, At3g20040, At1g47840, At4g37840]
   note: natural substrates
   ids: KEGG R00760,R00867,R03920; MetaCyc FRUCTOKINASE-RXN; SABIO-RK 1116,8091; BRENDA BR47777
37. ATP + L-fucose = ADP + beta-L-fucose 1-phosphate
   enzyme: fucokinase (EC 2.7.1.52) [Homo sapiens FCSK; Mus musculus Fcsk; Arabidopsis thaliana FKGP]
   note: natural substrates
   ids: KEGG R03161; MetaCyc FUCOKINASE-RXN; SABIO-RK 13169; BRENDA BR47786
38. ATP + alpha-D-galactose = ADP + alpha-D-galactose 1-phosphate
   enzyme: N-acetylgalactosamine kinase (EC 2.7.1.157) [Homo sapiens GALK2; Mus musculus Galk2]; N-acetylhexosamine 1-kinase (EC 2.7.1.162); galactokinase (EC 2.7.1.6) [Homo sapiens GALK1; Mus musculus Galk1; Saccharomyces cerevisiae S288C GAL1; Escherichia coli K-12 galK; Arabidopsis thaliana GAL1; Bacillus subtilis subsp. subtilis str. 168 galK]
   note: natural substrates
   ids: KEGG R01092; MetaCyc GALACTOKIN-RXN; SABIO-RK 1354; BRENDA BR47790,BS357670,BS376316
39. ATP + D-mannose = ADP + D-mannose 6-phosphate
   enzyme: hexokinase (EC 2.7.1.1) [Homo sapiens HKDC1, HK1, HK2, HK3, GCK; Mus musculus Hkdc1, Hk1, Hk2, Hk3, Gck; Saccharomyces cerevisiae S288C HXK1, HXK2; Arabidopsis thaliana HXK1, HXK2, HXK3, At3g20040, At1g47840, At4g37840]; glucokinase (EC 2.7.1.2) [Saccharomyces cerevisiae S288C EMI2, GLK1; Escherichia coli K-12 glk; Bacillus subtilis subsp. subtilis str. 168 glcK]; fructokinase (EC 2.7.1.4) [Escherichia coli K-12 mak; Arabidopsis thaliana At2g31390, At1g06030, At1g06020, At3g59480, At4g10260, At1g66430, At5g51830, At1g50390; Bacillus subtilis subsp. subtilis str. 168 gmuE]; allose kinase (EC 2.7.1.55) [Escherichia coli K-12 alsK]; N-acylmannosamine kinase (EC 2.7.1.60) [Homo sapiens GNE, NAGK; Mus musculus Gne, Nagk; Escherichia coli K-12 nanK]; mannokinase (EC 2.7.1.7)
   note: natural substrates
   ids: KEGG R01326; MetaCyc MANNKIN-RXN; SABIO-RK 575; BRENDA BR47797
40. Protein N(pi)-phospho-L-histidine + D-Mannose <=> Protein histidine + D-Mannose 6-phosphate
   enzyme: protein-Npi-phosphohistidine-D-mannose phosphotransferase (EC 2.7.1.191) [Escherichia coli K-12 manX; Bacillus subtilis subsp. subtilis str. 168 manR, manP]
   note: natural substrates
   ids: KEGG R02630; SABIO-RK 378
41. UTP + alpha-D-galactose 1-phosphate = diphosphate + UDP-alpha-D-galactose
   enzyme: UTP-hexose-1-phosphate uridylyltransferase (EC 2.7.7.10); UTP-monosaccharide-1-phosphate uridylyltransferase (EC 2.7.7.64) [Arabidopsis thaliana USP]; UTP-glucose-1-phosphate uridylyltransferase (EC 2.7.7.9) [Homo sapiens UGP2; Mus musculus Ugp2; Saccharomyces cerevisiae S288C UGP1, YHL012W; Escherichia coli K-12 galF, galU; Arabidopsis thaliana GLCNAC1PUT2, UGP1, UGP2, UGP3; Bacillus subtilis subsp. subtilis str. 168 gtaB, yngB, ytdA]
   note: natural substrates
   ids: KEGG R00502; MetaCyc UTPHEXPURIDYLYLTRANS-RXN; SABIO-RK 932; BRENDA BR47859,BS385894
42. UTP + N-acetyl-alpha-D-glucosamine 1-phosphate = diphosphate + UDP-N-acetyl-alpha-D-glucosamine
   enzyme: UDP-N-acetylglucosamine diphosphorylase (EC 2.7.7.23) [Homo sapiens UAP1; Mus musculus Uap1; Saccharomyces cerevisiae S288C QRI1; Escherichia coli K-12 glmU; Arabidopsis thaliana GLCNAC1PUT1, GLCNAC1PUT2; Bacillus subtilis subsp. subtilis str. 168 glmU]; UTP-monosaccharide-1-phosphate uridylyltransferase (EC 2.7.7.64) [Arabidopsis thaliana USP]; UDP-N-acetylgalactosamine diphosphorylase (EC 2.7.7.83) [Homo sapiens UAP1; Mus musculus Uap1; Arabidopsis thaliana GLCNAC1PUT1, GLCNAC1PUT2]; glucosamine-1-phosphate N-acetyltransferase (EC 2.3.1.157) [Escherichia coli K-12 glmU; Bacillus subtilis subsp. subtilis str. 168 glmU]
   note: natural substrates
   ids: KEGG R00416; MetaCyc NAG1P-URIDYLTRANS-RXN; SABIO-RK 870,871; BRENDA BR47870
43. UTP + alpha-D-glucose 1-phosphate = diphosphate + UDP-glucose
   enzyme: UDP-N-acetylglucosamine diphosphorylase (EC 2.7.7.23) [Homo sapiens UAP1; Mus musculus Uap1; Saccharomyces cerevisiae S288C QRI1; Escherichia coli K-12 glmU; Arabidopsis thaliana GLCNAC1PUT1, GLCNAC1PUT2; Bacillus subtilis subsp. subtilis str. 168 glmU]; glucose-1-phosphate thymidylyltransferase (EC 2.7.7.24) [Escherichia coli K-12 rfbA, rffH; Bacillus subtilis subsp. subtilis str. 168 rmlA]; nucleoside-triphosphate-aldose-1-phosphate nucleotidyltransferase (EC 2.7.7.28); glucose-1-phosphate cytidylyltransferase (EC 2.7.7.33) [Bacillus subtilis subsp. subtilis str. 168 yfnH]; glucuronate-1-phosphate uridylyltransferase (EC 2.7.7.44); UTP-monosaccharide-1-phosphate uridylyltransferase (EC 2.7.7.64) [Arabidopsis thaliana USP]; UDP-N-acetylgalactosamine diphosphorylase (EC 2.7.7.83) [Homo sapiens UAP1; Mus musculus Uap1; Arabidopsis thaliana GLCNAC1PUT1, GLCNAC1PUT2]; UTP-glucose-1-phosphate uridylyltransferase (EC 2.7.7.9) [Homo sapiens UGP2; Mus musculus Ugp2; Saccharomyces cerevisiae S288C UGP1, YHL012W; Escherichia coli K-12 galF, galU; Arabidopsis thaliana GLCNAC1PUT2, UGP1, UGP2, UGP3; Bacillus subtilis subsp. subtilis str. 168 gtaB, yngB, ytdA]
   note: UDP-sugar pyrophosphorylase; natural substrates
   ids: KEGG R00289,R08845; MetaCyc GLUC1PURIDYLTRANS-RXN; SABIO-RK 68,8973; BRENDA BR47905,BR48768,BS383404
44. UTP + 1-phospho-alpha-D-glucuronate = diphosphate + UDP-alpha-D-glucuronate
   enzyme: glucuronate-1-phosphate uridylyltransferase (EC 2.7.7.44); UTP-monosaccharide-1-phosphate uridylyltransferase (EC 2.7.7.64) [Arabidopsis thaliana USP]
   note: natural substrates
   ids: KEGG R01381; MetaCyc 2.7.7.44-RXN; SABIO-RK 1582; BRENDA BR48084,BS359895
45. UTP + D-galacturonic acid 1-phosphate = diphosphate + UDP-galacturonic acid
   enzyme:  (EC 2.7.7); UTP-monosaccharide-1-phosphate uridylyltransferase (EC 2.7.7.64) [Arabidopsis thaliana USP]; no enzyme assigned
   note: enzyme not yet characterized; natural substrates
   ids: KEGG R02634; MetaCyc RXN-3; BRENDA BS385895
46. UTP + beta-L-Arabinose 1-phosphate <=> Diphosphate + UDP-L-arabinose
   enzyme: aldose-1-phosphate nucleotidyltransferase (EC 2.7.7.37); UTP-monosaccharide-1-phosphate uridylyltransferase (EC 2.7.7.64) [Arabidopsis thaliana USP]
   note: natural substrates
   ids: KEGG R03077; MetaCyc RXN-7401
47. CTP + alpha-D-glucose 1-phosphate = diphosphate + CDP-glucose
   enzyme: glucose-1-phosphate thymidylyltransferase (EC 2.7.7.24) [Escherichia coli K-12 rfbA, rffH; Bacillus subtilis subsp. subtilis str. 168 rmlA]; glucose-1-phosphate cytidylyltransferase (EC 2.7.7.33) [Bacillus subtilis subsp. subtilis str. 168 yfnH]; UTP-glucose-1-phosphate uridylyltransferase (EC 2.7.7.9) [Homo sapiens UGP2; Mus musculus Ugp2; Saccharomyces cerevisiae S288C UGP1, YHL012W; Escherichia coli K-12 galF, galU; Arabidopsis thaliana GLCNAC1PUT2, UGP1, UGP2, UGP3; Bacillus subtilis subsp. subtilis str. 168 gtaB, yngB, ytdA]
   note: natural substrates
   ids: KEGG R00956; MetaCyc 2.7.7.33-RXN; SABIO-RK 1269; BRENDA BR47879
48. CTP + N-acetyl-neuraminic acid = CMP-Neu5Ac + diphosphate
   enzyme: N-acylneuraminate cytidylyltransferase (EC 2.7.7.43) [Homo sapiens CMAS; Mus musculus Cmas]; 3-deoxy-D-glycero-D-galacto-nonulopyranosonate cytidylyltransferase (EC 2.7.7.92)
   note: natural substrates
   ids: KEGG R01117; MetaCyc RXN-9990; SABIO-RK 1376; BRENDA BS388407
49. CTP + N-glycolylneuraminate = diphosphate + CMP-N-glycolylneuraminate
   enzyme: N-acylneuraminate cytidylyltransferase (EC 2.7.7.43) [Homo sapiens CMAS; Mus musculus Cmas]; 3-deoxy-D-glycero-D-galacto-nonulopyranosonate cytidylyltransferase (EC 2.7.7.92)
   note: natural substrates
   ids: KEGG R04215; SABIO-RK 3928; BRENDA BS359885,BS436444
50. 10-formyltetrahydrofolate + UDP-4-amino-4-deoxy-beta-L-arabinopyranose = 5,6,7,8-tetrahydrofolate + UDP-4-deoxy-4-formamido-beta-L-arabinopyranose
   enzyme: UDP-4-amino-4-deoxy-L-arabinose formyltransferase (EC 2.1.2.13) [Escherichia coli K-12 arnA]
   note: natural substrates
   ids: KEGG R07660; MetaCyc RXN0-1862; BRENDA BR49173
51. UDP-beta-L-arabinofuranose = UDP-beta-L-arabinopyranose
   enzyme: UDP-arabinopyranose mutase (EC 5.4.99.30) [Arabidopsis thaliana RGP1, RGP2, RGP3, RGP4, RGP5]; UDP-galactopyranose mutase (EC 5.4.99.9) [Escherichia coli K-12 glf]
   note: natural substrates
   ids: KEGG R09009; MetaCyc RXN-11552; BRENDA BR49361
52. UDP-4-deoxy-4-formamido-beta-L-arabinopyranose + ditrans,octacis-undecaprenyl phosphate = UDP + 4-deoxy-4-formamido-alpha-L-arabinopyranosyl ditrans,octacis-undecaprenyl phosphate
   enzyme: undecaprenyl-phosphate 4-deoxy-4-formamido-L-arabinose transferase (EC 2.4.2.53) [Escherichia coli K-12 arnC]
   note: Atom mapping was determined according to |CITS: [26729507]|.; natural substrates
   ids: KEGG R07661; MetaCyc RXN0-3521; BRENDA BR49369
53. (R)-lactate + N-acetyl-D-glucosamine 6-phosphate = N-acetylmuramate 6-phosphate + H2O
   enzyme: N-acetylmuramic acid 6-phosphate etherase (EC 4.2.1.126) [Escherichia coli K-12 murQ; Bacillus subtilis subsp. subtilis str. 168 murQ]
   note: possibly intermediate (2,3-unsaturated sugar)   two-step reaction (beta-eliminating and hydrolyzing); natural substrates
   ids: KEGG R08555; MetaCyc RXN0-4641; BRENDA BR49999
54. CDP-alpha-D-abequose + NADP+ = CDP-4-dehydro-3,6-dideoxy-alpha-D-glucose + NADPH + H+
   enzyme: CDP-abequose synthase (EC 1.1.1.341);  (EC 4.2.1)
   note: abequose synthase; natural substrates
   ids: KEGG R08711; MetaCyc RXN-9158; BRENDA BR50234
55. GlcNAc beta(1-4)GlcNAc + H2O = N-acetyl-D-glucosamine + N-acetyl-D-glucosamine
   enzyme: chitinase (EC 3.2.1.14) [Homo sapiens CHIA, CHIT1; Mus musculus Chia, Chit1; Saccharomyces cerevisiae S288C CTS2, CTS1, CRH1, UTR2; Escherichia coli K-12 chiA; Arabidopsis thaliana At2g43580, At2g43590, EP3, At2g43610, At2g43620, CHIB1, CHI-B, ChiC, CHI]; protein O-GlcNAcase (EC 3.2.1.169) [Homo sapiens OGA; Mus musculus Oga]; beta-glucosidase (EC 3.2.1.21) [Homo sapiens GBA3; Escherichia coli K-12 bglX; Arabidopsis thaliana BGLU1, BGLU2, BGLU3, BGLU4, BGLU5, BGLU6, BGLU7, BGLU8, BGLU9, BGLU10, BGLU11, BGLU12]; beta-N-acetylhexosaminidase (EC 3.2.1.52) [Homo sapiens HEXA, HEXB, HEXD; Mus musculus Chil3, Hexa, Hexb, Hexd; Escherichia coli K-12 nagZ; Arabidopsis thaliana HEXO1, HEXO2, HEXO3; Bacillus subtilis subsp. subtilis str. 168 nagZ]
   note: natural substrates
   ids: KEGG R00022,R06141; MetaCyc RXN-12625; SABIO-RK 615; BRENDA BS259847,BS412085
56. ATP + N-acetyl-D-galactosamine = ADP + N-acetyl-alpha-D-galactosamine 1-phosphate
   enzyme: N-acetylgalactosamine kinase (EC 2.7.1.157) [Homo sapiens GALK2; Mus musculus Galk2]; N-acetylhexosamine 1-kinase (EC 2.7.1.162); N-acetylmuramate 1-kinase (EC 2.7.1.221); galactokinase (EC 2.7.1.6) [Homo sapiens GALK1; Mus musculus Galk1; Saccharomyces cerevisiae S288C GAL1; Escherichia coli K-12 galK; Arabidopsis thaliana GAL1; Bacillus subtilis subsp. subtilis str. 168 galK]
   note: natural substrates
   ids: KEGG R08967; MetaCyc 2.7.1.157-RXN; BRENDA BS388100,BS440166

Pathway: Amino sugar and nucleotide sugar metabolism (KEGG pathway; reactions matched in BKMS-react)